Novel therapeutic approaches for overcoming limitations in the gemcitabine pathway
Overcoming nucleoside analog chemoresistance of pancreatic cancer: A therapeutic challenge. Sau Wai Hung, et al. Cancer Lett. ;320(2):138-149. PMC3569094, F1

Novel therapeutic approaches for overcoming limitations in the gemcitabine pathway. Gemcitabine enters the cell via nucleoside transporters (i.e., CNT1, CNT3, ENT1, ENT2). The drug is either phosphorylated into its active form (i.e., dFdC-phosphate) by dCK or deaminated into dFdU by CDA and eliminated from the cell. Activated gemcitabine can then terminate the cell by directly targeting DNA or inhibiting RRM1 and RRM2 to deplete the dNTP pool necessary for DNA replication. Descriptions in boxes (red) indicate known methods for targeting a particular determinant (green) of gemcitabine chemosensitivity in pancreatic cancer. Abbreviations: CNT, concentrative nucleoside transporter; ENT, equilibrative nucleoside transporter; dCK, deoxycytidine kinase; CDA, cytidine deaminase; RR, ribonucleotide reductase; dFdC, 2′,2′-difluorodeoxycytidine; dFdU, 2′,2′-difluorodeoxyuridine; CDP, cytidine diphosphate; dCDP, deoxycytidine diphosphate; dCTP, deoxycytidine triphosphate.

Text mining of the figure suggests these Homo sapiens genes: CDA, DCK, RRM1, RRM2
